Organism: Cereibacter sphaeroides (strain ATCC 17025 / ATH 2.4.3) (Rhodobacter sphaeroides)

Sub-pathway: glycolate from 2-phosphoglycolate
Step 1 of 1: Phosphoglycolate phosphatase, gene cbbZ (Rsph17025_2708), UniProt A4WW31, EC 3.1.3.18
  2-phosphoglycolate + H2O = glycolate + phosphate [RHEA:14369]
  Cofactors: Mg(2+)
  Evidence for the pathway: by sequence model

Pathway: glycolate biosynthesis (organic acid metabolism) in Cereibacter sphaeroides (strain ATCC 17025 / ATH 2.4.3) (Rhodobacter sphaeroides).
